# Globoside Para-Forssman

SwissLipids class SLM:000758305.
Synonyms: beta-D-GalNAc-(1->3)-beta-D-GalNAc-(1->3)-alpha-D-Gal-(1->4)-beta-D-Gal-(1->4)-beta-D-Glc-(1<->1')-Cer
Parent class: Globoside
Formula: C38H63N3O28R2
SMILES: [C@H]([C@@H](*)O)(NC(=O)*)CO[C@@H]1O[C@@H]([C@@H](O[C@@H]2O[C@@H]([C@H](O[C@@H]3[C@@H]([C@@H](O[C@H]4[C@@H]([C@H]([C@@H](O)[C@H](O4)CO)O[C@H]5[C@@H]([C@H]([C@@H](O)[C@H](O5)CO)O)NC(C)=O)NC(C)=O)[C@H]([C@@H](CO)O3)O)O)[C@@H]([C@H]2O)O)CO)[C@@H]([C@H]1O)O)CO
ChEBI: CHEBI:140782
Subclasses: Globoside Para-Forssman (d18:0); Globoside Para-Forssman (d18:1(4E)); Globoside Para-Forssman (t18:0)